Possible Homo sapiens genes, matched automatically to the figure's text: AMOT, RHOA, MAL, SRF, CTNNB1

Caption: Mechanotransduction in transcriptional regulation. Description. Interacting with G-actin inactivates MAL. F-actin polymerization uses up amounts of unpolymerized F-actin and removes the inhibition of MAL through G-actin and released MAL binds to the SRF. This activated SRF binds to DNA and induces transcription. YAP can be inhibited by mechanisms not connected with kinases such as AMOT. AMOT protein binds actin filaments and allows YAP to enter the nucleus. If it comes to F-actin depolymerization, AMOT dissociates from actin and retains YAP in the cytoplasm. When YAP is phosphorylated by LATS, AMOT recruits ubiquitin ligase to AMOT/YAP complex and initiates the YAP proteasome degradation. The protein bound to tight junction ZO-2, together with YAP, enters the nucleus where it inhibits the activity of YAP. The p130 isoform of AMOT acts in the opposite manner and promotes nuclear localization of YAP and acts as a transcriptional cofactor of the YAP-TEAD complex. Rho GTPases control YAP/TAZ activity through canonical GPCR-linked (G-protein coupled receptors) manner or noncanonical activation of YAP through focal adhesion signaling and FAK kinase. It is hypothesized that the presence of F-actin and stress fiber formation (stress fibers) is crucial for the activation of YAP and TAZ. Upon translocation to the nucleus, they associate with TEAD transcription factor which drives transcription of proliferative genes. Rho GTPases and actin associated proteins (CAP-Z Cofilin, Gelsolin) can have a stabilizing effect on the network of actin filaments and directly or indirectly regulate YAP/TAZ translocation to the nucleus. Mechanical forces generated by ECM can be directly transmitted by the cytoskeleton to the nucleus through LINC complex. Mechanical signal transduction is received by nucleoskeleton proteins (laminae, emerin) that directly or indirectly may affect gene expression. Activation of β-catenin and translocation to the nucleus in response to compressive forces. β-catenin is structural component of adherens junctions in epithelial cells, regulating cell-cell interactions. Shuttling of β-catenin between the cytoplasm and nucleus is a key step in this signaling pathway. Unphosphorylated β-catenin can enter the nucleus and activate transcription, despite activation canonical Wnt pathway (adapted from Low et al. []).
Paper: Mechanoregulation of Wound Healing and Skin Homeostasis. Joanna Rosińczuk, et al. Biomed Res Int. 2016;2016:3943481. PMC4931093, Figure 1
Pathway figure: Mechanotransduction in transcriptional regulation
